Causal activity model. Organism: Mus musculus, Homo sapiens.

1. activity of Spata2 [RNAi: PMID 27545878]
   is causally upstream of necroptotic process [RNAi: PMID 27545878]

2. activity of Cyld [RNAi: PMID 27545878]
   is causally upstream of or within necroptotic process [RNAi: PMID 27545878]

3. protein-containing complex binding, enabled by Spata2 [sequence orthology: PMID 27545878]

4. ubiquitin-specific protease binding, enabled by Spata2 [sequence orthology: PMID 27545878]

5. ubiquitin-specific protease binding, enabled by SPATA2 [physical interaction: PMID 27545878]

6. signaling receptor complex adaptor activity, enabled by Spata2 [sequence orthology: PMID 27545878]

7. signaling receptor complex adaptor activity, enabled by SPATA2 [direct assay: PMID 27545878]

8. protein-containing complex binding, enabled by SPATA2 [direct assay: PMID 27545878]

Gene products: Cyld, SPATA2, Spata2

Model: PMID:27545878_LN_enabled by Spata2 Mmus